Relations of Homo sapiens AKAP8 in Comparative Toxicogenomics Database, through Pathway Commons
Gene-to-gene relations here were derived automatically, often by joining two papers through a shared chemical. They need not mean that one gene acts on the other.

AKAP8 has its state changed by OGA.
AKAP8 is affected by 2-palmitoylglycerol [PMID 37199045]; Arsenic [PMID 25304211]; FR900359 [PMID 37730182]; Resveratrol [PMID 23557933]; aflatoxin B1 [PMID 30157460]; azoxystrobin [PMID 33512557]; bisphenol A [PMID 31601247]; camptothecin [PMID 33770205]; copper(II) sulfate [PMID 19549813]; coumarin [PMID 35688186]; doxorubicin [PMID 29803840]; enzyme inhibitor [PMID 23301498]; picoxystrobin [PMID 33512557]; progesterone [PMID 18037150]; ribonucleotide; rotenone [PMID 33512557]; silicon dioxide [PMID 25351596]; temozolomide [PMID 31758290]; trichostatin A [PMID 24935251, 28542535]; tunicamycin [PMID 33770205]; valproic acid [PMID 22083351, 25979313]; vorinostat [PMID 22083351].